Molecular interactomes and sub-networks associated with tumor cell susceptibility to arsenic trioxide
The NRF2-mediated oxidative stress response pathway is associated with tumor cell resistance to arsenic trioxide across the NCI-60 panel. Qian Liu, et al. BMC Med Genomics. 2010;3:37-37. PMC2939609, F3

Molecular interactomes and sub-networks associated with tumor cell susceptibility to arsenic trioxide. (A) A large arsenic-susceptibility interactome containing 317 proteins was identified. (B-D) The three most significant cancer and cell death enriched sub-networks within the large interactome were identified. Networks are displayed with symbols representing encoded proteins corresponding to their RNA transcripts that were either highly expressed in arsenic resistant cell lines (green symbols), highly expressed in arsenic sensitive cell lines (red symbols), or associated to the modified transcripts (white symbols). P-values representing the statistical significance of networks are shown.

Automatic matches of the figure's words to Homo sapiens gene names (unchecked): FLNB, MTF2, GLI2, CTBP2, KLF4, VAV2, HMGN2, TXNRD1, AMFR, NOL3, GRB7, STMN1, G6PD, ID1, TPD52L1, NASP, LPAR2, PPARG, PLEKHO1, HTATIP2, E2F3, IRF6, IFI16, ARID1A, ARID2, SDC1, MSX2, LAMC2
